oxyS regulon
Mycobacterium tuberculosis H37Rv, Abasy Atlas

Regulator gene: oxidative stress response regulatory protein OxyS

Targets (2):
- eccD5, ESX-5 type VII secretion system protein EccD: weak evidence
- yrbE1A, membrane protein: weak evidence
